Curated chemical-gene interactions, Comparative Toxicogenomics Database
Organism: Oryctolagus cuniculus

Effects on cell and tissue processes:
- the compound inhibits the reaction [tcdA protein, Clostridium difficile results in increased inflammatory response], in Ileum (PMID 18381687)

Compound: Quinacrine (MeSH D011796)
